ZNF558
Organism: Homo sapiens
Identifier: Q96NG5
Protein name: Zinc finger protein 558

Regulation collected from pathway and interaction resources:
1. Binding partners, no direction known: EXOSC5 [HPRD, SPIKE; PMID 15231747, 17145710]

Intercellular roles and location: intracellular